RNR2 (SGD:S000003563)
Organism: Saccharomyces cerevisiae S288C
Type: Gene Ontology causal activity model

Annotated activities:
- RNR2 acts in deoxyribonucleotide biosynthetic process [direct assay: PMID 10535923]
- RNR2 has ribonucleoside-diphosphate reductase activity, thioredoxin disulfide as acceptor [direct assay: PMID 10535923]
Other statements:
- RNR2 (contributes to ribonucleoside-diphosphate reductase activity, thioredoxin disulfide as acceptor) [direct assay: PMID 10716984]
- RNR2 (located in cytoplasm) [direct assay: PMID 12732713]
- RNR2 (located in nucleus) [direct assay: PMID 12732713]
- RNR2 (part of ribonucleoside-diphosphate reductase complex) [direct assay: PMID 10716984]